Reaction: acetyl-CoA (MNXM1104266) + D-Glucosamine 1-phosphate (MNXM1364051) = N-acetyl-alpha-D-glucosamine 1-phosphate (MNXM1105798) + 2 H(+) (MNXM1) + CoA (MNXM727276)
Mass and charge balanced.

The same reaction in each source database:
- BiGG: N-Acetyl-D-glucosamine 1-phosphate + Coenzyme A + H+ = Acetyl-CoA + D-Glucosamine 1-phosphate

Names: Glucosamine-1-phosphate N-acetyltransferase; glucosamine-1-phosphate N-acetyltransferase; glucosamine-phosphate N-acetyltransferase
EC numbers: 2.3.1.157 (glucosamine-1-phosphate N-acetyltransferase); 2.3.1.4 (glucosamine-phosphate N-acetyltransferase)
Source identifiers: BiGG G1PACT
MetaNetX MNXR195827
